HypR regulon
Shewanella pealeana ATCC 700345, RegPrecise 3

Biological process: Proline and 4-hydrohyproline utilization
Effector: Proline; 4-hydroxyproline
Regulator family: GntR/Others
Regulator locus tag: Spea_1701
Regulog: HypR - Shewanellaceae
Regulator type: Transcription factor
Regulation mode: activator (repressor)
Size: 14 genes in 11 operons
Method: comparative genomics reconstruction; positions are relative to the first gene's start codon

Regulated operons:
- colA1. Site: ATTGTATGCAAA at -5 (score 5.1). Genes: colA1 (Spea_2966): Microbial collagenase, secreted (EC 3.4.24.3).
- COG2423. Site: ATAGTATAAAAT at -32 (score 4.6). Genes: COG2423 (Spea_3170): Predicted ornithine cyclodeaminase, mu-crystallin homolog.
- hypD2. Site: ATTTTATACAAT at -52 (score 5.1). Genes: hypD2 (Spea_1655): 1-pyrroline-4-hydroxy-2-carboxylate deaminase (EC 3.5.4.22) # predicted.
- colA2. Site: ATTGTATTCAAT at -107 (score 4.7). Genes: colA2 (Spea_0035): Microbial collagenase, secreted (EC 3.4.24.3).
- hypD-hypE-hypH. Sites: ATTGTATACAAT at -157 (score 5.3); TGCGTATACAAT at -76 (score 3.9). Genes: hypD (Spea_1704): 1-pyrroline-4-hydroxy-2-carboxylate deaminase (EC 3.5.4.22); hypE (Spea_1703): Proline racemase / 4-hydroxyproline epimerase (EC 5.1.1.8); hypH (Spea_1702): Ketoglutarate semialdehyde dehydrogenase (EC 1.2.1.26) # hydroxy-L-proline-inducible.
- hypR. Site: CTTGTATAAATA at -30 (score 3.6). Genes: hypR (Spea_1701): Predicted regulator for proline and hydroxyproline utilization, GntR family.
- ampP. Site: AATGAATAAAAT at -71 (score 3.9). Genes: ampP (Spea_1711): Xaa-Pro aminopeptidase (EC 3.4.11.9).
- colA3. Site: ATTGTATAAATT at -160 (score 4.5). Genes: colA3 (Spea_2754): Microbial collagenase, secreted (EC 3.4.24.3).
- pdtP. Site: AATGTATAAAAT at -26 (score 4.5). Genes: pdtP (Spea_2388): Predicted proline dipeptide/tripeptide permease, MFS family.
- putA. Site: ATTGTATACAAA at -73 (score 5.4). Genes: putA (Spea_3490): Proline dehydrogenase (EC 1.5.99.8) (Proline oxidase) / Delta-1-pyrroline-5-carboxylate dehydrogenase (EC 1.5.1.12).
- hypE2-hypO. Sites: ATTGTATACGCA at -124 (score 3.9); ATTGTATACAAT at -43 (score 5.3). Genes: hypE2 (Spea_1705): Proline racemase /4-hydroxyproline epimerase (EC 5.1.1.8); hypO (Spea_1706): D-amino acid dehydrogenase (EC 1.4.99.1) family protein in hydroxy-L-proline catabolic cluster.
